Reaction class: C1b-C2b:*-*:C1b+C2b-C2b+C2b; C1b-C2b:*-*:C1b+C2c-C2b+C2c; C2b-C2b:*-*:C2b+C2b-C2b+C2b; C2b-C2b:*-*:C2b+C2b-C2b+C2b
KEGG reaction class RC02605 (atom-type changes at the reaction centre, the different atoms and the matched atoms)

## Substrate-product pairs
  all-trans-Phytofluene / 15-cis-Phytoene
  4,4'-Diapophytoene / 4,4'-Diapophytofluene

## Reactions
  15-cis-Phytoene + Acceptor <=> all-trans-Phytofluene + Reduced acceptor (R09692)
  4,4'-Diapophytoene + FAD <=> 4,4'-Diapophytofluene + FADH2 (R09719)

## Pathways
  Metabolic pathways (rn01100)
  Biosynthesis of secondary metabolites (rn01110)

## Orthologs
  phytoene desaturase [EC:1.3.99.26 1.3.99.28 1.3.99.29 1.3.99.31] (K10027)
  4,4'-diapophytoene desaturase [EC:1.3.8.2] (K10209)
  phytoene desaturase (3,4-didehydrolycopene-forming) [EC:1.3.99.30] (K15745)
